Organism: Dehalococcoides mccartyi (strain CBDB1)

Member: S-adenosylmethionine:tRNA ribosyltransferase-isomerase, gene queA (cbdbA775), UniProt Q3ZXG6, EC 2.4.99.17
  7-aminomethyl-7-carbaguanosine(34) in tRNA + S-adenosyl-L-methionine = epoxyqueuosine(34) in tRNA + adenine + L-methionine + 2 H(+) [RHEA:32155]
  Location: Cytoplasm
  Function: Transfers and isomerizes the ribose moiety from AdoMet to the 7-aminomethyl group of 7-deazaguanine (preQ1-tRNA) to give epoxyqueuosine (oQ-tRNA).
  Evidence for the pathway: by sequence model
Member: Queuine tRNA-ribosyltransferase, gene tgt (cbdbA68), UniProt Q3ZWC1, EC 2.4.2.29
  7-aminomethyl-7-carbaguanine + guanosine(34) in tRNA = 7-aminomethyl-7-carbaguanosine(34) in tRNA + guanine [RHEA:24104]
  Cofactors: Zn(2+)
  Evidence for the pathway: by sequence model

Pathway: tRNA-queuosine biosynthesis (trna modification) in Dehalococcoides mccartyi (strain CBDB1).
